1-palmitoyl-2-lysophosphatidylcholine
Gallus gallus, Comparative Toxicogenomics Database, MeSH C089215

Effects on cell and tissue processes:
- [Thiram affects phospholipid metabolic process] which results in increased abundance of 1-palmitoyl-2-lysophosphatidylcholine, in Heart (PMID 36288636)
